D-galactose degradation II (MetaCyc pathway)

3 reactions in ModelSEED biochemistry, ordered through shared intermediates.

1. NAD + Galactose <=> NADH + H+ + D-Galactono-1,4-lactone
  D-Galactose:NAD+ 1-oxidoreductase, rxn00810; EC 1.1.1.48; dG'0 -3.7 +/- 1.2 kcal/mol (openTECR)
2. H2O + D-Galactono-1,4-lactone => H+ + D-Galactonate
  D-Galactono-1,4-lactone hydroxyacylhydrolase, rxn02174; EC 3.1.1.25; dG'0 -5.4 +/- 0.6 kcal/mol (eQuilibrator)
3. NAD + beta D-Galactose <=> NADH + H+ + D-Galactono-1,4-lactone
  D-Galactose:NAD+ 1-oxidoreductase, rxn15124; EC 1.1.1.48; dG'0 -3.7 +/- 1.2 kcal/mol (openTECR)

Classes: Galactose Degradation; Sugar Degradation; Carbohydrate Degradation; Degradation/Utilization/Assimilation